Fulvestrant (part 9 of 19)
Homo sapiens, Comparative Toxicogenomics Database, MeSH D000077267

- Fulvestrant inhibits the reaction [afimoxifene results in increased expression of IER3 mRNA] (PMID 16849584)
- [bisphenol A co-treated with Fulvestrant] results in increased methylation of IFFO1 gene (PMID 31601247)
- [bisphenol A co-treated with Fulvestrant] results in increased methylation of IFI44 gene (PMID 31601247)
- [bisphenol A co-treated with Fulvestrant] results in decreased methylation of IFITM1 gene (PMID 31601247)
- [bisphenol A co-treated with Fulvestrant] results in increased methylation of IFNGR2 gene (PMID 31601247)
- [bisphenol A co-treated with Fulvestrant] results in increased methylation of IFT140 gene (PMID 31601247)
- [bisphenol F co-treated with Fulvestrant] results in increased methylation of IFT140 gene (PMID 31601247)
- [bisphenol A co-treated with Fulvestrant] results in increased methylation of IFT52 gene (PMID 31601247)
- [bisphenol A co-treated with Fulvestrant] affects the methylation of IGBP1 gene (PMID 31601247)
- [bisphenol A co-treated with Fulvestrant] results in increased methylation of IGF1 gene (PMID 31601247)
- [bisphenol A co-treated with Fulvestrant] results in decreased methylation of IGF1R gene (PMID 31601247)
- Fulvestrant inhibits the reaction [bisphenol A results in increased expression of IGF1R mRNA] (PMID 23810794)
- Fulvestrant inhibits the reaction [Estradiol results in increased expression of IGF1R mRNA] (PMID 23810794)
- Fulvestrant inhibits the reaction [[Hexachlorobenzene co-treated with Estradiol] results in increased expression of IGF1R protein] (PMID 19879930)
- Fulvestrant inhibits the reaction [Hexachlorobenzene results in increased expression of IGF1R protein] (PMID 19879930)
- [bisphenol A co-treated with Fulvestrant] results in increased methylation of IGF2 gene (PMID 31601247)
- Fulvestrant inhibits the reaction [dan-shen root extract inhibits the reaction [IGF2 protein modified form results in increased expression of and affects the localization of NFATC4 protein]] (PMID 32415908)
- Fulvestrant inhibits the reaction [dan-shen root extract inhibits the reaction [IGF2 protein modified form results in increased expression of NPPA protein]] (PMID 32415908)
- Fulvestrant inhibits the reaction [dan-shen root extract inhibits the reaction [IGF2 protein modified form results in increased expression of NPPB protein]] (PMID 32415908)
- Fulvestrant inhibits the reaction [dan-shen root extract inhibits the reaction [IGF2 protein modified form results in increased expression of PPP3CA protein]] (PMID 32415908)
- [bisphenol A co-treated with Fulvestrant] results in decreased methylation of IGF2BP2 gene (PMID 31601247)
- [bisphenol A co-treated with Fulvestrant] results in decreased methylation of IGF2BP3 gene (PMID 31601247)
- [bisphenol F co-treated with Fulvestrant] results in decreased methylation of IGF2BP3 gene (PMID 31601247)
- Fulvestrant inhibits the reaction [arsenite results in decreased expression of IGFBP1 mRNA] (PMID 31646340)
- Fulvestrant inhibits the reaction [Cadmium results in decreased expression of IGFBP1 mRNA] (PMID 31646340)
- Fulvestrant inhibits the reaction [Estradiol results in decreased expression of IGFBP1 mRNA] (PMID 31646340)
- Fulvestrant inhibits the reaction [arsenite results in increased expression of IGFBP4 mRNA] (PMID 31646340)
- Fulvestrant inhibits the reaction [Cadmium results in increased expression of IGFBP4 mRNA] (PMID 31646340)
- Fulvestrant inhibits the reaction [Estradiol results in increased expression of IGFBP4 mRNA] (PMID 31646340)
- arsenite inhibits the reaction [Fulvestrant results in increased expression of IGFBP5 mRNA] (PMID 31646340)
- Cadmium inhibits the reaction [Fulvestrant results in increased expression of IGFBP5 mRNA] (PMID 31646340)
- Estradiol inhibits the reaction [Fulvestrant results in increased expression of IGFBP5 mRNA] (PMID 31646340)
- [bisphenol S co-treated with Fulvestrant] results in increased methylation of IGFBP6 gene (PMID 31601247)
- [bisphenol A co-treated with Fulvestrant] results in decreased methylation of IGLL5 gene (PMID 31601247)
- [bisphenol A co-treated with Fulvestrant] results in decreased methylation of IGSF1 gene (PMID 31601247)
- [bisphenol A co-treated with Fulvestrant] results in increased methylation of IGSF11 gene (PMID 31601247)
- [bisphenol A co-treated with Fulvestrant] results in increased methylation of IGSF21 gene (PMID 31601247)
- [bisphenol A co-treated with Fulvestrant] results in increased methylation of IGSF6 gene (PMID 31601247)
- [bisphenol A co-treated with Fulvestrant] results in decreased methylation of IHO1 gene (PMID 31601247)
- Fulvestrant promotes the reaction [Tetradecanoylphorbol Acetate results in increased phosphorylation of IKBKB protein] (PMID 26220752)
- [bisphenol A co-treated with Fulvestrant] affects the methylation of IKZF2 gene (PMID 31601247)
- [bisphenol A co-treated with Fulvestrant] results in decreased methylation of IKZF3 gene (PMID 31601247)
- Fulvestrant inhibits the reaction [[bisphenol A co-treated with Tetradecanoylphorbol Acetate] results in decreased expression of IL10 protein] (PMID 25128825)
- [bisphenol A co-treated with Fulvestrant] affects the methylation of IL13RA1 gene (PMID 31601247)
- [Fulvestrant co-treated with Sirolimus] results in decreased expression of IL17RB mRNA (PMID 19016759)
- [bisphenol A co-treated with Fulvestrant] results in increased methylation of IL17RD gene (PMID 31601247)
- Fulvestrant inhibits the reaction [bisphenol A affects the expression of IL18 mRNA] (PMID 35439536)
- [bisphenol A co-treated with Fulvestrant] results in increased methylation of IL1B gene (PMID 31601247)
- Fulvestrant inhibits the reaction [bisphenol A affects the expression of IL1B mRNA] (PMID 35439536)
- Fulvestrant inhibits the reaction [Estradiol inhibits the reaction [IL1B protein results in increased expression of MMP1 protein]] (PMID 20600708)
- [bisphenol A co-treated with Fulvestrant] results in increased methylation of IL1F10 gene (PMID 31601247)
- [bisphenol A co-treated with Fulvestrant] results in decreased methylation of IL1RAPL1 gene (PMID 31601247)
- [bisphenol A co-treated with Fulvestrant] results in increased methylation of IL1RL2 gene (PMID 31601247)
- [bisphenol A co-treated with Fulvestrant] results in decreased methylation of IL20RA gene (PMID 31601247)
- [bisphenol A co-treated with Fulvestrant] results in increased methylation of IL21R gene (PMID 31601247)
- [bisphenol A co-treated with Fulvestrant] results in decreased methylation of IL5RA gene (PMID 31601247)
- [bisphenol S co-treated with Fulvestrant] results in increased methylation of IL6 gene (PMID 31601247)
- Fulvestrant inhibits the reaction [[bisphenol A co-treated with Tetradecanoylphorbol Acetate] results in increased expression of IL6 protein] (PMID 25128825)
- Fulvestrant inhibits the reaction [Estradiol inhibits the reaction [TNF protein results in increased secretion of IL6 protein]] (PMID 24771768)
- Fulvestrant inhibits the reaction [Resveratrol inhibits the reaction [TNF protein results in increased expression of IL6 mRNA]] (PMID 24771768)
- Fulvestrant inhibits the reaction [Resveratrol inhibits the reaction [TNF protein results in increased secretion of IL6 protein]] (PMID 24771768)
- Fulvestrant inhibits the reaction [[TNF protein co-treated with Resveratrol] promotes the reaction [NCOA2 protein binds to IL6 promoter]] (PMID 24771768)
- Fulvestrant inhibits the reaction [[TNF protein co-treated with Resveratrol] promotes the reaction [NCOA3 protein binds to IL6 promoter]] (PMID 24771768)
- Fulvestrant inhibits the reaction [[TNF protein co-treated with Resveratrol] promotes the reaction [NCOR2 protein binds to IL6 promoter]] (PMID 24771768)
- Fulvestrant inhibits the reaction [[TNF protein co-treated with Resveratrol] promotes the reaction [NMNAT1 protein binds to IL6 promoter]] (PMID 24771768)
- Fulvestrant inhibits the reaction [[TNF protein co-treated with Resveratrol] promotes the reaction [RCOR1 protein binds to IL6 promoter]] (PMID 24771768)
- Fulvestrant inhibits the reaction [[TNF protein co-treated with Resveratrol] promotes the reaction [RELA protein modified form binds to IL6 promoter]] (PMID 24771768)
- Fulvestrant inhibits the reaction [[TNF protein co-treated with Resveratrol] promotes the reaction [SIRT1 protein binds to IL6 promoter]] (PMID 24771768)
- [bisphenol A co-treated with Fulvestrant] results in increased methylation of IMPA2 gene (PMID 31601247)
- [bisphenol A co-treated with Fulvestrant] results in decreased methylation of INHBA-AS1 gene (PMID 31601247)
- [bisphenol A co-treated with Fulvestrant] results in increased methylation of INHBC gene (PMID 31601247)
- [bisphenol A co-treated with Fulvestrant] results in increased methylation of INO80C gene (PMID 31601247)
- [bisphenol A co-treated with Fulvestrant] results in decreased methylation of INPP4A gene (PMID 31601247)
- [bisphenol A co-treated with Fulvestrant] results in increased methylation of INPP5A gene (PMID 31601247)
- [bisphenol A co-treated with Fulvestrant] results in decreased methylation of INPP5E gene (PMID 31601247)
- [bisphenol A co-treated with Fulvestrant] results in increased methylation of INS gene (PMID 31601247)
- Fulvestrant inhibits the reaction [bisphenol A inhibits the reaction [INS protein results in increased uptake of Glucose]] (PMID 32623698)
- Fulvestrant inhibits the reaction [tributyltin promotes the reaction [Glucose results in increased secretion of INS protein]] (PMID 28180948)
- PPARG protein affects the reaction [Fulvestrant inhibits the reaction [bisphenol A inhibits the reaction [INS protein results in increased uptake of Glucose]]] (PMID 32623698)
- [bisphenol A co-treated with Fulvestrant] results in decreased methylation of INSC gene (PMID 31601247)
- [bisphenol A co-treated with Fulvestrant] results in increased methylation of INTS1 gene (PMID 31601247)
- [bisphenol A co-treated with Fulvestrant] results in increased methylation of INTS15 gene (PMID 31601247)
- [bisphenol A co-treated with Fulvestrant] results in increased methylation of INVS gene (PMID 31601247)
- [bisphenol A co-treated with Fulvestrant] results in increased methylation of IPCEF1 gene (PMID 31601247)
- [bisphenol A co-treated with Fulvestrant] results in increased methylation of IPO4 gene (PMID 31601247)
- [bisphenol F co-treated with Fulvestrant] results in increased methylation of IPO4 gene (PMID 31601247)
- [bisphenol A co-treated with Fulvestrant] results in decreased methylation of IPO7 gene (PMID 31601247)
- [bisphenol A co-treated with Fulvestrant] results in decreased methylation of IPO9 gene (PMID 31601247)
- [bisphenol A co-treated with Fulvestrant] results in increased methylation of IPW gene (PMID 31601247)
- [bisphenol S co-treated with Fulvestrant] results in decreased methylation of IQANK1 gene (PMID 31601247)
- [bisphenol F co-treated with Fulvestrant] results in increased methylation of IQSEC1 gene (PMID 31601247)
- [bisphenol A co-treated with Fulvestrant] results in decreased methylation of IQSEC2 gene (PMID 31601247)
- [bisphenol A co-treated with Fulvestrant] results in increased methylation of IQSEC3 gene (PMID 31601247)
- [bisphenol A co-treated with Fulvestrant] results in decreased methylation of IRAG1 gene (PMID 31601247)
- [bisphenol F co-treated with Fulvestrant] results in increased methylation of IRAG1 gene (PMID 31601247)
- [bisphenol A co-treated with Fulvestrant] results in increased methylation of IRAK1 gene (PMID 31601247)
- [bisphenol A co-treated with Fulvestrant] results in increased methylation of IRF1 gene (PMID 31601247)
- [bisphenol A co-treated with Fulvestrant] results in decreased methylation of IRF4 gene (PMID 31601247)
- Fulvestrant inhibits the reaction [arsenite results in increased expression of IRS1 mRNA] (PMID 31646340)
- Fulvestrant inhibits the reaction [Estradiol results in increased expression of IRS1 mRNA] (PMID 31646340)
- Fulvestrant inhibits the reaction [[Hexachlorobenzene co-treated with Estradiol] results in increased phosphorylation of IRS1 protein] (PMID 19879930)
- Fulvestrant inhibits the reaction [Hexachlorobenzene results in increased phosphorylation of IRS1 protein] (PMID 19879930)
- [bisphenol A co-treated with Fulvestrant] results in increased methylation of IRS2 gene (PMID 31601247)
- [bisphenol A co-treated with Fulvestrant] results in decreased methylation of ISG20 gene (PMID 31601247)
- [bisphenol F co-treated with Fulvestrant] results in increased methylation of ISL1 gene (PMID 31601247)
- [bisphenol A co-treated with Fulvestrant] results in increased methylation of ISL1-DT gene (PMID 31601247)
- [bisphenol A co-treated with Fulvestrant] results in increased methylation of ITCH gene (PMID 31601247)
- [bisphenol S co-treated with Fulvestrant] results in increased methylation of ITFG2 gene (PMID 31601247)
- [bisphenol A co-treated with Fulvestrant] affects the methylation of ITGA1 gene (PMID 31601247)
- [bisphenol F co-treated with Fulvestrant] results in increased methylation of ITGA11 gene (PMID 31601247)
- [bisphenol A co-treated with Fulvestrant] results in increased methylation of ITGA4 gene (PMID 31601247)
- [bisphenol A co-treated with Fulvestrant] results in increased methylation of ITGA5 gene (PMID 31601247)
- [bisphenol A co-treated with Fulvestrant] affects the methylation of ITGA9 gene (PMID 31601247)
- [bisphenol A co-treated with Fulvestrant] results in decreased methylation of ITGAE gene (PMID 31601247)
- [bisphenol A co-treated with Fulvestrant] results in decreased methylation of ITGAL gene (PMID 31601247)
- Fulvestrant inhibits the reaction [bisphenol A results in increased expression of ITGB1 protein] (PMID 25534675)
- Fulvestrant promotes the reaction [bisphenol A results in increased expression of ITGB1 protein] (PMID 30611077)
- [bisphenol A co-treated with Fulvestrant] results in increased methylation of ITGB2 gene (PMID 31601247)
- [bisphenol A co-treated with Fulvestrant] results in increased methylation of ITGBL1 gene (PMID 31601247)
- [bisphenol F co-treated with Fulvestrant] results in increased methylation of ITIH1 gene (PMID 31601247)
- [bisphenol A co-treated with Fulvestrant] results in decreased methylation of ITIH3 gene (PMID 31601247)
- [bisphenol S co-treated with Fulvestrant] results in decreased methylation of ITIH4 gene (PMID 31601247)
- [bisphenol A co-treated with Fulvestrant] results in increased methylation of ITM2C gene (PMID 31601247)
- [bisphenol A co-treated with Fulvestrant] results in increased methylation of ITPK1 gene (PMID 31601247)
- [bisphenol F co-treated with Fulvestrant] results in increased methylation of ITPK1 gene (PMID 31601247)
- [bisphenol A co-treated with Fulvestrant] results in increased methylation of ITPKA gene (PMID 31601247)
- [bisphenol A co-treated with Fulvestrant] results in decreased methylation of ITPR2 gene (PMID 31601247)
- [bisphenol A co-treated with Fulvestrant] affects the methylation of ITPR3 gene (PMID 31601247)
- [bisphenol A co-treated with Fulvestrant] results in increased methylation of ITPRIP gene (PMID 31601247)
- [bisphenol A co-treated with Fulvestrant] results in increased methylation of ITPRIPL2 gene (PMID 31601247)
- [bisphenol F co-treated with Fulvestrant] results in increased methylation of ITSN2 gene (PMID 31601247)
- Fulvestrant affects the reaction [bisphenol A affects the expression of IVL mRNA] (PMID 28701262)
- Fulvestrant inhibits the reaction [Estradiol results in decreased expression of IVL mRNA] (PMID 28701262)
- [bisphenol A co-treated with Fulvestrant] results in decreased methylation of IVNS1ABP gene (PMID 31601247)
- [bisphenol A co-treated with Fulvestrant] results in decreased methylation of JAKMIP1 gene (PMID 31601247)
- [bisphenol A co-treated with Fulvestrant] results in increased methylation of JAKMIP1-DT gene (PMID 31601247)
- [bisphenol F co-treated with Fulvestrant] results in decreased methylation of JAKMIP1-DT gene (PMID 31601247)
- [bisphenol A co-treated with Fulvestrant] results in increased methylation of JAM3 gene (PMID 31601247)
- [bisphenol A co-treated with Fulvestrant] results in increased methylation of JAZF1 gene (PMID 31601247)
- [bisphenol S co-treated with Fulvestrant] results in increased methylation of JAZF1 gene (PMID 31601247)
- [bisphenol A co-treated with Fulvestrant] results in decreased methylation of JPH4 gene (PMID 31601247)
- [bisphenol A co-treated with Fulvestrant] affects the methylation of JSRP1 gene (PMID 31601247)
- Fulvestrant inhibits the reaction [Cadmium Chloride results in increased expression of JUN mRNA] (PMID 17125913, 30682495)
- Fulvestrant inhibits the reaction [Cadmium results in increased expression of JUN mRNA] (PMID 17125913)
- Fulvestrant inhibits the reaction [Estradiol results in increased expression of JUN mRNA] (PMID 30682495)
- Cadmium inhibits the reaction [Fulvestrant results in increased expression of JUNB mRNA] (PMID 31646340)
- Fulvestrant inhibits the reaction [Cadmium results in increased expression of JUNB mRNA] (PMID 31646340)
- [bisphenol A co-treated with Fulvestrant] results in increased methylation of JUP gene (PMID 31601247)
- [bisphenol A co-treated with Fulvestrant] results in increased methylation of KAT6A gene (PMID 31601247)
- [bisphenol A co-treated with Fulvestrant] results in decreased methylation of KAT6B gene (PMID 31601247)
- [bisphenol A co-treated with Fulvestrant] results in increased methylation of KATNIP gene (PMID 31601247)
- [bisphenol A co-treated with Fulvestrant] results in decreased methylation of KAZALD1 gene (PMID 31601247)
- [bisphenol A co-treated with Fulvestrant] results in increased methylation of KAZN gene (PMID 31601247)
- [bisphenol A co-treated with Fulvestrant] results in increased methylation of KBTBD11 gene (PMID 31601247)
- [bisphenol F co-treated with Fulvestrant] results in increased methylation of KCNA1 gene (PMID 31601247)
- [bisphenol A co-treated with Fulvestrant] results in decreased methylation of KCNA4 gene (PMID 31601247)
- [bisphenol A co-treated with Fulvestrant] affects the methylation of KCNAB1 gene (PMID 31601247)
- [bisphenol A co-treated with Fulvestrant] results in increased methylation of KCNAB2 gene (PMID 31601247)
- [bisphenol S co-treated with Fulvestrant] results in increased methylation of KCNAB2 gene (PMID 31601247)
- [bisphenol A co-treated with Fulvestrant] results in decreased methylation of KCNC4 gene (PMID 31601247)
- [bisphenol A co-treated with Fulvestrant] results in increased methylation of KCNG3 gene (PMID 31601247)
- Fulvestrant inhibits the reaction [Estradiol results in increased expression of KCNH1 mRNA] (PMID 19351862)
- [bisphenol S co-treated with Fulvestrant] results in decreased methylation of KCNH2 gene (PMID 31601247)
- [bisphenol A co-treated with Fulvestrant] results in increased methylation of KCNIP4 gene (PMID 31601247)
- [bisphenol A co-treated with Fulvestrant] results in increased methylation of KCNJ12 gene (PMID 31601247)
- [bisphenol A co-treated with Fulvestrant] results in increased methylation of KCNJ6 gene (PMID 31601247)
- [bisphenol A co-treated with Fulvestrant] results in increased methylation of KCNK16 gene (PMID 31601247)
- [bisphenol A co-treated with Fulvestrant] results in decreased methylation of KCNK9 gene (PMID 31601247)
- [bisphenol A co-treated with Fulvestrant] affects the methylation of KCNMA1 gene (PMID 31601247)
- [bisphenol A co-treated with Fulvestrant] results in decreased methylation of KCNMB3 gene (PMID 31601247)
- [bisphenol A co-treated with Fulvestrant] results in increased methylation of KCNMB4 gene (PMID 31601247)
- [bisphenol A co-treated with Fulvestrant] results in increased methylation of KCNN1 gene (PMID 31601247)
- [bisphenol A co-treated with Fulvestrant] results in decreased methylation of KCNN3 gene (PMID 31601247)
- [bisphenol A co-treated with Fulvestrant] results in decreased methylation of KCNN4 gene (PMID 31601247)
- [bisphenol A co-treated with Fulvestrant] results in decreased methylation of KCNQ1 gene (PMID 31601247)
- [bisphenol F co-treated with Fulvestrant] results in decreased methylation of KCNQ5 gene (PMID 31601247)
- [bisphenol A co-treated with Fulvestrant] results in increased methylation of KCNS3 gene (PMID 31601247)
- [bisphenol A co-treated with Fulvestrant] results in increased methylation of KCNT1 gene (PMID 31601247)
- [bisphenol S co-treated with Fulvestrant] results in decreased methylation of KCNT1 gene (PMID 31601247)
- [bisphenol A co-treated with Fulvestrant] results in increased methylation of KCTD12 gene (PMID 31601247)
- [bisphenol F co-treated with Fulvestrant] results in decreased methylation of KCTD15 gene (PMID 31601247)
- [bisphenol A co-treated with Fulvestrant] results in increased methylation of KDM1A gene (PMID 31601247)
- [bisphenol A co-treated with Fulvestrant] results in increased methylation of KDM2B gene (PMID 31601247)
- [bisphenol A co-treated with Fulvestrant] results in increased methylation of KDM5B gene (PMID 31601247)
- [bisphenol A co-treated with Fulvestrant] results in increased methylation of KDM5C gene (PMID 31601247)
- [bisphenol S co-treated with Fulvestrant] results in decreased methylation of KDM5C gene (PMID 31601247)
- [bisphenol A co-treated with Fulvestrant] results in decreased methylation of KHDRBS3 gene (PMID 31601247)
- [bisphenol A co-treated with Fulvestrant] results in decreased methylation of KIAA0319L gene (PMID 31601247)
- [bisphenol A co-treated with Fulvestrant] results in increased methylation of KIAA0586 gene (PMID 31601247)
- [bisphenol A co-treated with Fulvestrant] results in decreased methylation of KIAA0753 gene (PMID 31601247)
- [bisphenol A co-treated with Fulvestrant] results in decreased methylation of KIAA0930 gene (PMID 31601247)
- [bisphenol A co-treated with Fulvestrant] results in decreased methylation of KIAA1210 gene (PMID 31601247)
- [bisphenol A co-treated with Fulvestrant] affects the methylation of KIAA1217 gene (PMID 31601247)
- [bisphenol F co-treated with Fulvestrant] results in increased methylation of KIAA1328 gene (PMID 31601247)
- [bisphenol S co-treated with Fulvestrant] results in increased methylation of KIAA1328 gene (PMID 31601247)
- [bisphenol A co-treated with Fulvestrant] results in increased methylation of KIAA1671 gene (PMID 31601247)
- [bisphenol A co-treated with Fulvestrant] results in increased methylation of KIF11 gene (PMID 31601247)
- [bisphenol S co-treated with Fulvestrant] results in increased methylation of KIF13B gene (PMID 31601247)
- [bisphenol A co-treated with Fulvestrant] results in decreased methylation of KIF14 gene (PMID 31601247)
- [bisphenol A co-treated with Fulvestrant] results in increased methylation of KIF17 gene (PMID 31601247)
- [bisphenol A co-treated with Fulvestrant] results in decreased methylation of KIF1B gene (PMID 31601247)
- [bisphenol S co-treated with Fulvestrant] results in increased methylation of KIF25 gene (PMID 31601247)
- [bisphenol S co-treated with Fulvestrant] results in decreased methylation of KIF27 gene (PMID 31601247)
- [bisphenol A co-treated with Fulvestrant] results in increased methylation of KIF4A gene (PMID 31601247)
- [bisphenol A co-treated with Fulvestrant] results in decreased methylation of KIF7 gene (PMID 31601247)
- [bisphenol A co-treated with Fulvestrant] results in increased methylation of KIF9 gene (PMID 31601247)
- [bisphenol A co-treated with Fulvestrant] results in decreased methylation of KIFC1 gene (PMID 31601247)
- [bisphenol A co-treated with Fulvestrant] results in increased methylation of KIR2DS4 gene (PMID 31601247)
- [bisphenol A co-treated with Fulvestrant] results in decreased methylation of KITLG gene (PMID 31601247)
- [bisphenol A co-treated with Fulvestrant] results in decreased methylation of KLF17 gene (PMID 31601247)
- [bisphenol A co-treated with Fulvestrant] results in increased methylation of KLHDC1 gene (PMID 31601247)
- [bisphenol A co-treated with Fulvestrant] results in increased methylation of KLHDC10 gene (PMID 31601247)
- [bisphenol A co-treated with Fulvestrant] results in decreased methylation of KLHDC4 gene (PMID 31601247)
- [bisphenol S co-treated with Fulvestrant] results in increased methylation of KLHDC7A gene (PMID 31601247)
- [bisphenol S co-treated with Fulvestrant] results in increased methylation of KLHL13 gene (PMID 31601247)
- [bisphenol A co-treated with Fulvestrant] results in increased methylation of KLHL18 gene (PMID 31601247)
- [bisphenol A co-treated with Fulvestrant] results in increased methylation of KLHL2 gene (PMID 31601247)
- [bisphenol A co-treated with Fulvestrant] results in increased methylation of KLHL35 gene (PMID 31601247)
- arsenite inhibits the reaction [Fulvestrant results in decreased expression of KLK3 mRNA] (PMID 31646340)
- Estradiol inhibits the reaction [Fulvestrant results in decreased expression of KLK3 mRNA] (PMID 31646340)
- Fulvestrant inhibits the reaction [Dehydroepiandrosterone results in increased expression of KLK3 mRNA] (PMID 17503469)
- Fulvestrant inhibits the reaction [Dehydroepiandrosterone results in increased expression of KLK3 protein] (PMID 17503469)
- Fulvestrant inhibits the reaction [Dihydrotestosterone results in increased expression of KLK3 mRNA] (PMID 17503469)
- Fulvestrant inhibits the reaction [Dihydrotestosterone results in increased expression of KLK3 protein] (PMID 17503469)
- Fulvestrant inhibits the reaction [Estradiol results in increased expression of KLK3 mRNA] (PMID 17131305, 17503469)
- Fulvestrant inhibits the reaction [Estradiol results in increased expression of KLK3 protein] (PMID 17503469)
- [bisphenol A co-treated with Fulvestrant] results in increased methylation of KLK5 gene (PMID 31601247)
- Fulvestrant inhibits the reaction [bisphenol A results in decreased expression of KMT5A mRNA] (PMID 27114721)
- Fulvestrant inhibits the reaction [Estradiol results in decreased expression of KMT5A mRNA] (PMID 27114721)
- [Fulvestrant results in increased susceptibility to bisphenol A] which results in decreased expression of KMT5A mRNA (PMID 27114721)
- [bisphenol A co-treated with Fulvestrant] results in increased methylation of KPNA2 gene (PMID 31601247)
- Fulvestrant inhibits the reaction [bisphenol A affects the expression of KRT1 mRNA] (PMID 28701262)
- Fulvestrant inhibits the reaction [Estradiol results in decreased expression of KRT1 mRNA] (PMID 28701262)
- Fulvestrant inhibits the reaction [bisphenol A affects the expression of KRT10 mRNA] (PMID 28701262)
- Fulvestrant inhibits the reaction [Estradiol results in decreased expression of KRT10 mRNA] (PMID 28701262)
- Fulvestrant inhibits the reaction [afimoxifene results in increased expression of KRT13 mRNA] (PMID 16849584)
- [bisphenol A co-treated with Fulvestrant] results in increased methylation of KRT27 gene (PMID 31601247)
- [bisphenol A co-treated with Fulvestrant] results in increased methylation of KRTAP10-11 gene (PMID 31601247)
- [bisphenol A co-treated with Fulvestrant] results in decreased methylation of KRTAP19-1 gene (PMID 31601247)
- [bisphenol A co-treated with Fulvestrant] results in decreased methylation of KRTAP19-2 gene (PMID 31601247)
- [bisphenol F co-treated with Fulvestrant] results in decreased methylation of KRTAP19-2 gene (PMID 31601247)
- [bisphenol F co-treated with Fulvestrant] results in decreased methylation of KRTAP19-7 gene (PMID 31601247)
- [bisphenol A co-treated with Fulvestrant] results in decreased methylation of KRTAP20-2 gene (PMID 31601247)
- [bisphenol A co-treated with Fulvestrant] results in increased methylation of KRTAP20-3 gene (PMID 31601247)
- [bisphenol F co-treated with Fulvestrant] results in decreased methylation of KRTAP20-4 gene (PMID 31601247)
- [bisphenol A co-treated with Fulvestrant] results in decreased methylation of KRTAP22-1 gene (PMID 31601247)
- [bisphenol A co-treated with Fulvestrant] results in decreased methylation of KRTAP3-1 gene (PMID 31601247)
- [bisphenol A co-treated with Fulvestrant] results in increased methylation of KTN1-AS1 gene (PMID 31601247)
- [bisphenol S co-treated with Fulvestrant] results in increased methylation of KTN1-AS1 gene (PMID 31601247)
- [bisphenol A co-treated with Fulvestrant] results in increased methylation of KYAT3 gene (PMID 31601247)
- [bisphenol A co-treated with Fulvestrant] results in increased methylation of L3MBTL1 gene (PMID 31601247)
- [bisphenol A co-treated with Fulvestrant] affects the methylation of L3MBTL4 gene (PMID 31601247)
- [bisphenol A co-treated with Fulvestrant] results in increased methylation of LAIR1 gene (PMID 31601247)
- [bisphenol A co-treated with Fulvestrant] results in increased methylation of LAMA3 gene (PMID 31601247)
- [bisphenol A co-treated with Fulvestrant] results in increased methylation of LAMA4 gene (PMID 31601247)
- [bisphenol A co-treated with Fulvestrant] results in increased methylation of LAMA5 gene (PMID 31601247)
- [bisphenol F co-treated with Fulvestrant] results in increased methylation of LAMA5 gene (PMID 31601247)
- [bisphenol A co-treated with Fulvestrant] results in increased methylation of LAMB1 gene (PMID 31601247)
- [bisphenol A co-treated with Fulvestrant] results in decreased methylation of LAMC2 gene (PMID 31601247)
- [bisphenol A co-treated with Fulvestrant] results in increased methylation of LAMC3 gene (PMID 31601247)
- [bisphenol A co-treated with Fulvestrant] results in increased methylation of LAMP2 gene (PMID 31601247)
- [bisphenol A co-treated with Fulvestrant] results in increased methylation of LARGE1 gene (PMID 31601247)
